# MalR2 regulon

Organism: Bacillus cereus ATCC 14579
Source: RegPrecise 3
Regulator type: Transcription factor
Regulation mode: repressor
Size: 2 genes in 2 operons
Method: comparative genomics reconstruction; positions are relative to the first gene's start codon

Regulated operons:
- nplT. Site: CTATGAAAACGTTTGCGCTA at -233 (score 5.8). Genes: nplT (BC4014): Neopullulanase (EC 3.2.1.135).
- BC4015. Sites: TTATGCAAACGTTTTCTTTG at -241 (score 5); TAATGAAAACGTTTGCGCCT at -63 (score 4.9). Genes: BC4015: Oligo-1,6-glucosidase (EC 3.2.1.10).

Biological process: Maltose utilization; Maltodextrin utilization
Effector: Maltose
Regulator family: LacI
Regulator locus tag: BC4010
Regulog: MalR2 - Bacillales
